Other reactions (part 32 of 36)

ModelSEED model template for mycobacteria. Each reaction is followed by the functional roles that bring it into a model.

L-Methionine_biomass => L-Methionine (rxn34280; gapfilling)
L-Cysteine_biomass => L-Cysteine (rxn34281; gapfilling)
L-Leucine_biomass => L-Leucine (rxn34283; gapfilling)
L-Isoleucine_biomass => L-Isoleucine (rxn34284; gapfilling)
L-Glutamine_biomass => L-Glutamine (rxn34285; gapfilling)
L-Arginine_biomass => L-Arginine (rxn34286; gapfilling)
L-Proline_biomass => L-Proline (rxn34287; gapfilling)
L-Lysine_biomass => L-Lysine (rxn34288; gapfilling)
L-Histidine_biomass => L-Histidine (rxn34289; gapfilling)
L-Phenylalanine_biomass => L-Phenylalanine (rxn34290; gapfilling)
L-Tyrosine_biomass => L-Tyrosine (rxn34291; gapfilling)
L-Tryptophan_biomass => L-Tryptophan (rxn34292; gapfilling)
L-Asparagine_biomass => L-Asparagine (rxn34293; gapfilling)
D-Glucose <=> alpha-D-Glucose (rxn34297; gapfilling)
NADH + O2 + Fatty acid <=> NAD + omega-Hydroxy fatty acid (rxn34301; gapfilling)
NADPH + O2 + Fatty acid <=> NADP + omega-Hydroxy fatty acid (rxn34302; gapfilling)
H2O + Starch <=> Maltose (rxn34305; gapfilling)
Selenocysteine + AH2 <=> L-Alanine + Selenide + A (rxn34306; gapfilling)
H2O + 3-Chloroallyl aldehyde => 2 H+ + trans-3-Chloroacrylic acid (rxn34309; gapfilling)
H2O + G00143 => Acetate + G00144 (rxn34310; gapfilling)
CoA + G00145 => Palmitoyl-CoA + G00144 (rxn34311; gapfilling)
UDP + G00162 => UDP-N-acetylglucosamine + G00157 (rxn34313; gapfilling)
UDP + G00164 => UDP-N-acetylglucosamine + G00163 (rxn34314; gapfilling)
H2O + G00171 => D-Glucose + G00010 (rxn34315; gapfilling)
H2O + G00010 => D-Glucose + G00011 (rxn34316; gapfilling)
GDP + G10526 => GDP-mannose + G00005 (rxn34317; gapfilling)
GDP + G00005 => GDP-mannose + G00004 (rxn34318; gapfilling)
H2O + G06780 => Sulfate + G13033 (rxn34320; gapfilling)
1,2-Diacyl-sn-glycerol + G13044 => Phosphatidylethanolamine + G00149 (rxn34322; gapfilling)
H2O + protein-linked asparagine residue (N-glycosylation site) => L-Asparagine (rxn34342; gapfilling)
H2O + D-Glucosamine phosphate <=> NH3 + beta-D-Fructose 6-phosphate (rxn34560; gapfilling)
H2O + UDP-L-arabinose => UDP + H+ + L-Arabinose (rxn34563; gapfilling)
H2O + O2 + 1,3-Propanediamine => NH3 + H2O2 + 3-Aminopropanal (rxn34579; gapfilling)
H2O + 2 H+ + 3-Ureidopropanoate => CO2 + NH3 + beta-Alanine (rxn34582; gapfilling)
NADPH + 2 O2 + 2 H+ + 4-methylzymosterol => 2 H2O + NADP + Formate + Zymosterol (rxn34585; gapfilling)
NADPH + O2 + H+ + 4-methylzymosterol => 2 H2O + NADP + 3-Keto-4-methylzymosterol (rxn34586; gapfilling)
FAD + 5alpha-Cholesta-7,24-dien-3beta-ol <=> FADH2 + 7-Dehydrodesmosterol (rxn34597; gapfilling)
FADH2 + 7-Dehydrodesmosterol <=> FAD + Desmosterol (rxn34599; gapfilling)
S-Adenosyl-L-methionine + beta-Tocopherol => S-Adenosyl-homocysteine + H+ + Vitamin E (rxn34613; gapfilling)
NADPH + H+ + 3-Oxostearoyl-CoA <=> NADP + (S)-3-Hydroxyoctadecanoyl-CoA (rxn34618; gapfilling)
CoA + H+ + octadecenoate (18:1(9Z)) => H2O + Oleoyl-CoA (rxn34620; gapfilling)
H2O + linoleic coenzyme A => CoA + H+ + linoleic acid (all cis C18:2) n-6 (rxn34621; gapfilling)
H2O + alpha-Linolenoyl-CoA => CoA + H+ + alpha-Linolenic acid, C18:3, n-3 (rxn34623; gapfilling)
NADH + O2 + H+ + linoleic coenzyme A => 2 H2O + NAD + gamma-Linolenoyl-CoA (rxn34624; gapfilling)
O2 + beta-Carotene + Reducedferredoxin => H2O + Echinenone + Oxidizedferredoxin (rxn34637; gapfilling)
NADPH + O2 + H+ + Lutein => H2O + NADP + Loroxanthin (rxn34647; gapfilling)
FADH2 + Electron transfer flavoprotein oxidized <=> FAD + 3 H+ + Electron transfer flavoprotein reduced (rxn34657; gapfilling)
2 H+ + Ubiquinone-8 + Electron transfer flavoprotein reduced <=> Ubiquinol-8 + Electron transfer flavoprotein oxidized (rxn34658; gapfilling)
H2O + O2 + Didemethylcitalopram => NH3 + H2O2 + Citalopram aldehyde (rxn34679; gapfilling)
O2 + Demethylcitalopram => Formate + H+ + Didemethylcitalopram (rxn34680; gapfilling)
NADPH + Oxidized flavoprotein (cytochrome P-450) => NADP + H+ + Reduced flavoprotein (cytochrome P-450) (rxn34693; gapfilling)
O2 + 2 H+ + Tegafur + Reduced flavoprotein (cytochrome P-450) => H2O + 5-FU + Succindialdehyde + Oxidized flavoprotein (cytochrome P-450) (rxn34694; gapfilling)
NADPH + 3-Oxostearoyl-[acp] <=> NADP + R-3-Hydroxyoctadecanoyl-acyl-carrierprotein- (rxn34699; gapfilling)
4 NADPH + O2 + Oxidizedferredoxin + Palmitoyl-ACP => 2 H2O + 4 NADP + 2 H+ + Reducedferredoxin + Hexadecenoyl-ACP (rxn34706; gapfilling)
4 NADPH + O2 + Oxidizedferredoxin + Stearoyl-[acyl-carrier protein] <=> 2 H2O + 4 NADP + Reducedferredoxin + cis-octadec-9-enoyl-[acyl-carrier protein] ((9Z)-n-C18:1) (rxn34707; gapfilling)
NADH + H+ + trans-octadec-2-enoyl-[acyl-carrier protein] <=> NAD + Stearoyl-[acyl-carrier protein] (rxn34713; gapfilling)
NADH + H+ + trans-3-cis-11-vacceoyl-[acyl-carrier protein] <=> NAD + cis-octadec-11-enoyl-[acyl-carrier protein] (rxn34714; gapfilling)
NADPH + H+ + trans-3-cis-11-vacceoyl-[acyl-carrier protein] <=> NADP + cis-octadec-11-enoyl-[acyl-carrier protein] (rxn34715; gapfilling)
H2O + cis-octadec-9-enoyl-[acyl-carrier protein] ((9Z)-n-C18:1) <=> H+ + ACP + octadecenoate (18:1(9Z)) (rxn34725; gapfilling)
H2O + cis-octadec-11-enoyl-[acyl-carrier protein] <=> ACP + octadecenoate (rxn34726; gapfilling)
ATP + ACP + octadecenoate (18:1(9Z)) <=> PPi + AMP + H+ + cis-octadec-9-enoyl-[acyl-carrier protein] ((9Z)-n-C18:1) (rxn34740; gapfilling)
ATP + Myristic acid + ACP <=> PPi + AMP + Myristoyl-ACPs (rxn34741; gapfilling)
ATP + ACP + octadecenoate <=> PPi + AMP + H+ + cis-octadec-11-enoyl-[acyl-carrier protein] (rxn34744; gapfilling)
ATP + ocdca + ACP => PPi + AMP + H+ + Stearoyl-[acyl-carrier protein] (rxn34745; gapfilling)
H2O + Oxidized flavoprotein (cytochrome P-450) + omega hydroxy dodecanoate (n-C12:0) => O2 + ddca + Reduced flavoprotein (cytochrome P-450) (rxn34748; gapfilling)
O2 + Myristic acid + Reduced flavoprotein (cytochrome P-450) <=> H2O + Oxidized flavoprotein (cytochrome P-450) + omega hydroxy tetradecanoate (n-C14:0) (rxn34749; gapfilling)
O2 + Palmitate + Reduced flavoprotein (cytochrome P-450) <=> H2O + Oxidized flavoprotein (cytochrome P-450) + omega hydroxy hexadecanoate (n-C16:0) (rxn34750; gapfilling)
O2 + Reduced flavoprotein (cytochrome P-450) + octadecenoate (18:1(9Z)) => H2O + Oxidized flavoprotein (cytochrome P-450) + omega hydroxy octadecenoate (18:1(9Z)) (rxn34751; gapfilling)
O2 + Reduced flavoprotein (cytochrome P-450) + linoleic acid (all cis C18:2) n-6 => H2O + Oxidized flavoprotein (cytochrome P-450) + omega hydroxy linoleate (18:2(9Z,12Z)) (rxn34752; gapfilling)
PPi + AMP + linoleic coenzyme A => ATP + CoA + linoleic acid (all cis C18:2) n-6 (rxn34753; gapfilling)
ATP + CoA + alpha-Linolenic acid, C18:3, n-3 => PPi + AMP + alpha-Linolenoyl-CoA (rxn34754; gapfilling)
alpha-D-Glucose <=> beta-D-Fructose (rxn34760; gapfilling)
D-Mannose <=> beta-D-Fructose (rxn34765; gapfilling)
H2O + Melibiose => Galactose + beta-D-Glucose (rxn34776; gapfilling)
H2O + Sucrose => beta-D-Glucose + beta-D-Fructose (rxn34784; gapfilling)
CoA + Triacylglycerol (16:0/18:1(11Z)/16:0) => Palmitoyl-CoA + 1,2-Diacyl-sn-glycerol (1-hexadecanoyl,2-(11Z)-octadecenoyl, 16:0/18:1(11Z)) (rxn34799; gapfilling)
octadecanoyl-CoA + 1,2-Diacyl-sn-glycerol (1-hexadecanoyl,2-(11Z)-octadecenoyl, 16:0/18:1(11Z)) => CoA + Triacylglycerol (16:0/18:1(11Z)/18:0) (rxn34800; gapfilling)
1,2-Diacyl-sn-glycerol (1-hexadecanoyl,2-(11Z)-octadecenoyl, 16:0/18:1(11Z)) + (11Z)-octadecenoyl-coa => CoA + Triacylglycerol (16:0/18:1(11Z)/18:1(11Z)) (rxn34801; gapfilling)
Oleoyl-CoA + 1,2-Diacyl-sn-glycerol (1-hexadecanoyl,2-(11Z)-octadecenoyl, 16:0/18:1(11Z)) => CoA + Triacylglycerol (16:0/18:1(11Z)/18:1(9Z)) (rxn34802; gapfilling)
1,2-Diacyl-sn-glycerol (1-hexadecanoyl,2-(11Z)-octadecenoyl, 16:0/18:1(11Z)) + pinolenyl-coa => CoA + Triacylglycerol (16:0/18:1(11Z)/18:3(5Z,9Z,12Z)) (rxn34803; gapfilling)
1,2-Diacyl-sn-glycerol (1-hexadecanoyl,2-(11Z)-octadecenoyl, 16:0/18:1(11Z)) + coniferonyl-coa => CoA + Triacylglycerol (16:0/18:1(11Z)/18:4(5Z,9Z,12Z,15Z)) (rxn34804; gapfilling)
CoA + Triacylglycerol (16:0/18:1(9Z)/16:0) => Palmitoyl-CoA + 1,2-Diacyl-sn-glycerol (1-hexadecanoyl,2-(9Z)-octadecenoyl, 16:0/18:1(9Z)) (rxn34805; gapfilling)
octadecanoyl-CoA + 1,2-Diacyl-sn-glycerol (1-hexadecanoyl,2-(9Z)-octadecenoyl, 16:0/18:1(9Z)) => CoA + Triacylglycerol (16:0/18:1(9Z)/18:0) (rxn34806; gapfilling)
1,2-Diacyl-sn-glycerol (1-hexadecanoyl,2-(9Z)-octadecenoyl, 16:0/18:1(9Z)) + (11Z)-octadecenoyl-coa => CoA + Triacylglycerol (16:0/18:1(9Z)/18:1(11Z)) (rxn34807; gapfilling)
Oleoyl-CoA + 1,2-Diacyl-sn-glycerol (1-hexadecanoyl,2-(9Z)-octadecenoyl, 16:0/18:1(9Z)) => CoA + Triacylglycerol (16:0/18:1(9Z)/18:1(9Z)) (rxn34808; gapfilling)
1,2-Diacyl-sn-glycerol (1-hexadecanoyl,2-(9Z)-octadecenoyl, 16:0/18:1(9Z)) + pinolenyl-coa => CoA + Triacylglycerol (16:0/18:1(9Z)/18:3(5Z,9Z,12Z)) (rxn34809; gapfilling)
1,2-Diacyl-sn-glycerol (1-hexadecanoyl,2-(9Z)-octadecenoyl, 16:0/18:1(9Z)) + coniferonyl-coa => CoA + Triacylglycerol (16:0/18:1(9Z)/18:4(5Z,9Z,12Z,15Z)) (rxn34810; gapfilling)
CoA + Triacylglycerol (18:0/18:1(9Z)/16:0) => Palmitoyl-CoA + 1,2-Diacyl-sn-glycerol (1-octadecanoyl,2-(9Z)-octadecenoyl, 18:0/18:1(9Z)) (rxn34811; gapfilling)
octadecanoyl-CoA + 1,2-Diacyl-sn-glycerol (1-octadecanoyl,2-(9Z)-octadecenoyl, 18:0/18:1(9Z)) => CoA + Triacylglycerol (18:0/18:1(9Z)/18:0) (rxn34812; gapfilling)
1,2-Diacyl-sn-glycerol (1-octadecanoyl,2-(9Z)-octadecenoyl, 18:0/18:1(9Z)) + (11Z)-octadecenoyl-coa => CoA + Triacylglycerol (18:0/18:1(9Z)/18:1(11Z)) (rxn34813; gapfilling)
Oleoyl-CoA + 1,2-Diacyl-sn-glycerol (1-octadecanoyl,2-(9Z)-octadecenoyl, 18:0/18:1(9Z)) => CoA + Triacylglycerol (18:0/18:1(9Z)/18:1(9Z)) (rxn34814; gapfilling)
1,2-Diacyl-sn-glycerol (1-octadecanoyl,2-(9Z)-octadecenoyl, 18:0/18:1(9Z)) + pinolenyl-coa => CoA + Triacylglycerol (18:0/18:1(9Z)/18:3(5Z,9Z,12Z)) (rxn34815; gapfilling)
1,2-Diacyl-sn-glycerol (1-octadecanoyl,2-(9Z)-octadecenoyl, 18:0/18:1(9Z)) + coniferonyl-coa => CoA + Triacylglycerol (18:0/18:1(9Z)/18:4(5Z,9Z,12Z,15Z)) (rxn34816; gapfilling)
CoA + Triacylglycerol (18:1(11Z)/18:1(11Z)/16:0) => Palmitoyl-CoA + 1,2-Diacyl-sn-glycerol (1,2-di-(11Z)-octadecenoyl, 18:1(11Z)/18:1(11Z)) (rxn34817; gapfilling)
octadecanoyl-CoA + 1,2-Diacyl-sn-glycerol (1,2-di-(11Z)-octadecenoyl, 18:1(11Z)/18:1(11Z)) => CoA + Triacylglycerol (18:1(11Z)/18:1(11Z)/18:0) (rxn34818; gapfilling)
1,2-Diacyl-sn-glycerol (1,2-di-(11Z)-octadecenoyl, 18:1(11Z)/18:1(11Z)) + (11Z)-octadecenoyl-coa => CoA + Triacylglycerol (18:1(11Z)/18:1(11Z)/18:1(11Z)) (rxn34819; gapfilling)
Oleoyl-CoA + 1,2-Diacyl-sn-glycerol (1,2-di-(11Z)-octadecenoyl, 18:1(11Z)/18:1(11Z)) => CoA + Triacylglycerol (18:1(11Z)/18:1(11Z)/18:1(9Z)) (rxn34820; gapfilling)
1,2-Diacyl-sn-glycerol (1,2-di-(11Z)-octadecenoyl, 18:1(11Z)/18:1(11Z)) + pinolenyl-coa => CoA + Triacylglycerol (18:1(11Z)/18:1(11Z)/18:3(5Z,9Z,12Z)) (rxn34821; gapfilling)
1,2-Diacyl-sn-glycerol (1,2-di-(11Z)-octadecenoyl, 18:1(11Z)/18:1(11Z)) + coniferonyl-coa => CoA + Triacylglycerol (18:1(11Z)/18:1(11Z)/18:4(5Z,9Z,12Z,15Z)) (rxn34822; gapfilling)
CoA + Triacylglycerol (18:1(11Z)/18:1(9Z)/16:0) => Palmitoyl-CoA + 1,2-Diacyl-sn-glycerol (1-(11Z)-octadecenoyl,2-(9Z)-octadecenoyl, 18:1(11Z)/18:1(9Z)) (rxn34823; gapfilling)
octadecanoyl-CoA + 1,2-Diacyl-sn-glycerol (1-(11Z)-octadecenoyl,2-(9Z)-octadecenoyl, 18:1(11Z)/18:1(9Z)) => CoA + Triacylglycerol (18:1(11Z)/18:1(9Z)/18:0) (rxn34824; gapfilling)
1,2-Diacyl-sn-glycerol (1-(11Z)-octadecenoyl,2-(9Z)-octadecenoyl, 18:1(11Z)/18:1(9Z)) + (11Z)-octadecenoyl-coa => CoA + Triacylglycerol (18:1(11Z)/18:1(9Z)/18:1(11Z)) (rxn34825; gapfilling)
Oleoyl-CoA + 1,2-Diacyl-sn-glycerol (1-(11Z)-octadecenoyl,2-(9Z)-octadecenoyl, 18:1(11Z)/18:1(9Z)) => CoA + Triacylglycerol (18:1(11Z)/18:1(9Z)/18:1(9Z)) (rxn34826; gapfilling)
1,2-Diacyl-sn-glycerol (1-(11Z)-octadecenoyl,2-(9Z)-octadecenoyl, 18:1(11Z)/18:1(9Z)) + pinolenyl-coa => CoA + Triacylglycerol (18:1(11Z)/18:1(9Z)/18:3(5Z,9Z,12Z)) (rxn34827; gapfilling)
1,2-Diacyl-sn-glycerol (1-(11Z)-octadecenoyl,2-(9Z)-octadecenoyl, 18:1(11Z)/18:1(9Z)) + coniferonyl-coa => CoA + Triacylglycerol (18:1(11Z)/18:1(9Z)/18:4(5Z,9Z,12Z,15Z)) (rxn34828; gapfilling)
CoA + Triacylglycerol (18:1(9Z)/18:1(11Z)/16:0) => Palmitoyl-CoA + 1,2-Diacyl-sn-glycerol (1-(9Z)-octadecenoyl,2-(11Z)-octadecenoyl, 18:1(9Z)/18:1(11Z)) (rxn34829; gapfilling)
octadecanoyl-CoA + 1,2-Diacyl-sn-glycerol (1-(9Z)-octadecenoyl,2-(11Z)-octadecenoyl, 18:1(9Z)/18:1(11Z)) => CoA + Triacylglycerol (18:1(9Z)/18:1(11Z)/18:0) (rxn34830; gapfilling)
1,2-Diacyl-sn-glycerol (1-(9Z)-octadecenoyl,2-(11Z)-octadecenoyl, 18:1(9Z)/18:1(11Z)) + (11Z)-octadecenoyl-coa => CoA + Triacylglycerol (18:1(9Z)/18:1(11Z)/18:1(11Z)) (rxn34831; gapfilling)
Oleoyl-CoA + 1,2-Diacyl-sn-glycerol (1-(9Z)-octadecenoyl,2-(11Z)-octadecenoyl, 18:1(9Z)/18:1(11Z)) => CoA + Triacylglycerol (18:1(9Z)/18:1(11Z)/18:1(9Z)) (rxn34832; gapfilling)
1,2-Diacyl-sn-glycerol (1-(9Z)-octadecenoyl,2-(11Z)-octadecenoyl, 18:1(9Z)/18:1(11Z)) + pinolenyl-coa => CoA + Triacylglycerol (18:1(9Z)/18:1(11Z)/18:3(5Z,9Z,12Z)) (rxn34833; gapfilling)
1,2-Diacyl-sn-glycerol (1-(9Z)-octadecenoyl,2-(11Z)-octadecenoyl, 18:1(9Z)/18:1(11Z)) + coniferonyl-coa => CoA + Triacylglycerol (18:1(9Z)/18:1(11Z)/18:4(5Z,9Z,12Z,15Z)) (rxn34834; gapfilling)
CoA + Triacylglycerol (18:1(9Z)/18:1(9Z)/16:0) => Palmitoyl-CoA + 1,2-Diacyl-sn-glycerol (1,2-di-(9Z)-octadecenoyl, 18:1(9Z)/18:1(9Z)) (rxn34835; gapfilling)
octadecanoyl-CoA + 1,2-Diacyl-sn-glycerol (1,2-di-(9Z)-octadecenoyl, 18:1(9Z)/18:1(9Z)) => CoA + Triacylglycerol (18:1(9Z)/18:1(9Z)/18:0) (rxn34836; gapfilling)
1,2-Diacyl-sn-glycerol (1,2-di-(9Z)-octadecenoyl, 18:1(9Z)/18:1(9Z)) + (11Z)-octadecenoyl-coa => CoA + Triacylglycerol (18:1(9Z)/18:1(9Z)/18:1(11Z)) (rxn34837; gapfilling)
Oleoyl-CoA + 1,2-Diacyl-sn-glycerol (1,2-di-(9Z)-octadecenoyl, 18:1(9Z)/18:1(9Z)) => CoA + Triacylglycerol (18:1(9Z)/18:1(9Z)/18:1(9Z)) (rxn34838; gapfilling)
1,2-Diacyl-sn-glycerol (1,2-di-(9Z)-octadecenoyl, 18:1(9Z)/18:1(9Z)) + pinolenyl-coa => CoA + Triacylglycerol (18:1(9Z)/18:1(9Z)/18:3(5Z,9Z,12Z)) (rxn34839; gapfilling)
1,2-Diacyl-sn-glycerol (1,2-di-(9Z)-octadecenoyl, 18:1(9Z)/18:1(9Z)) + coniferonyl-coa => CoA + Triacylglycerol (18:1(9Z)/18:1(9Z)/18:4(5Z,9Z,12Z,15Z)) (rxn34840; gapfilling)
H+ + 5-Methylthioadenosine + diacylglycerolhomoserine (16:0/18:1(11Z)) => S-Adenosyl-L-methionine + 1,2-Diacyl-sn-glycerol (1-hexadecanoyl,2-(11Z)-octadecenoyl, 16:0/18:1(11Z)) (rxn34841; gapfilling)
H+ + 5-Methylthioadenosine + diacylglycerolhomoserine (16:0/18:1(9Z)) => S-Adenosyl-L-methionine + 1,2-Diacyl-sn-glycerol (1-hexadecanoyl,2-(9Z)-octadecenoyl, 16:0/18:1(9Z)) (rxn34842; gapfilling)
H+ + 5-Methylthioadenosine + diacylglycerolhomoserine (18:1(11Z)/18:1(11Z)) => S-Adenosyl-L-methionine + 1,2-Diacyl-sn-glycerol (1,2-di-(11Z)-octadecenoyl, 18:1(11Z)/18:1(11Z)) (rxn34843; gapfilling)
H+ + 5-Methylthioadenosine + diacylglycerolhomoserine (18:1(11Z)/18:1(9Z)) => S-Adenosyl-L-methionine + 1,2-Diacyl-sn-glycerol (1-(11Z)-octadecenoyl,2-(9Z)-octadecenoyl, 18:1(11Z)/18:1(9Z)) (rxn34844; gapfilling)
H+ + 5-Methylthioadenosine + diacylglycerolhomoserine (18:1(9Z)/18:1(11Z)) => S-Adenosyl-L-methionine + 1,2-Diacyl-sn-glycerol (1-(9Z)-octadecenoyl,2-(11Z)-octadecenoyl, 18:1(9Z)/18:1(11Z)) (rxn34845; gapfilling)
H+ + 5-Methylthioadenosine + diacylglycerolhomoserine (18:1(9Z)/18:1(9Z)) => S-Adenosyl-L-methionine + 1,2-Diacyl-sn-glycerol (1,2-di-(9Z)-octadecenoyl, 18:1(9Z)/18:1(9Z)) (rxn34846; gapfilling)
1-hexadecanoyl-sn-glycerol 3-phosphate + cis-octadec-9-enoyl-[acyl-carrier protein] ((9Z)-n-C18:1) <=> 1-Hexadecanoyl-2-(9Z-octadecenoyl)-sn-glycero-3-phosphate + ACP (rxn34847; gapfilling)
1-octadecanoyl-sn-glycerol 3-phosphate + cis-octadec-9-enoyl-[acyl-carrier protein] ((9Z)-n-C18:1) <=> ACP + 1-octadecanoyl,2-(9Z)-octadecenoyl-sn-glycerol 3-phosphate (rxn34849; gapfilling)
Palmitoyl-ACP + 1-octadec-11-enoyl-sn-glycerol 3-phosphate <=> ACP + 1-(11Z)-octadecenoyl,2-hexadecanoyl-sn-glycerol 3-phosphate (rxn34850; gapfilling)
1-octadec-11-enoyl-sn-glycerol 3-phosphate + cis-octadec-9-enoyl-[acyl-carrier protein] ((9Z)-n-C18:1) <=> ACP + 1-(11Z)-octadecenoyl,2-(9Z)-octadecenoyl-sn-glycerol 3-phosphate (rxn34851; gapfilling)
Palmitoyl-ACP + 1-octadec-9-enoyl-sn-glycerol 3-phosphate <=> ACP + 1-(9Z)-octadecenoyl,2-hexadecanoyl-sn-glycerol 3-phosphate (rxn34852; gapfilling)
Hexadecenoyl-ACP + 1-octadec-9-enoyl-sn-glycerol 3-phosphate <=> ACP + 1-(9Z)-octadecenoyl,2-(9Z)-hexadecenoyl-sn-glycerol 3-phosphate (rxn34853; gapfilling)
cis-octadec-11-enoyl-[acyl-carrier protein] + 1-octadec-9-enoyl-sn-glycerol 3-phosphate <=> ACP + 1-(9Z)-octadecenoyl,2-(11Z)-octadecenoyl-sn-glycerol 3-phosphate (rxn34854; gapfilling)
1-octadec-9-enoyl-sn-glycerol 3-phosphate + cis-octadec-9-enoyl-[acyl-carrier protein] ((9Z)-n-C18:1) <=> ACP + 1,2-di-(9Z)-octadecenoyl-sn-glycerol 3-phosphate (rxn34855; gapfilling)
1-hexadecanoyl-sn-glycerol 3-phosphate + (11Z)-octadecenoyl-coa => CoA + 1-hexadecanoyl,2-(11Z)-octadecenoyl-sn-glycerol 3-phosphate (rxn34856; gapfilling)
Oleoyl-CoA + 1-hexadecanoyl-sn-glycerol 3-phosphate => CoA + H+ + 1-Hexadecanoyl-2-(9Z-octadecenoyl)-sn-glycero-3-phosphate (rxn34857; gapfilling)
CoA + 1-octadecanoyl,2-(9Z)-octadecenoyl-sn-glycerol 3-phosphate => Oleoyl-CoA + 1-octadecanoyl-sn-glycerol 3-phosphate (rxn34858; gapfilling)
CoA + 1-(11Z)-octadecenoyl,2-hexadecanoyl-sn-glycerol 3-phosphate => Palmitoyl-CoA + 1-octadec-11-enoyl-sn-glycerol 3-phosphate (rxn34859; gapfilling)
1-octadec-11-enoyl-sn-glycerol 3-phosphate + (11Z)-octadecenoyl-coa => CoA + 1-(11Z)-octadecenoyl,2-(11Z)-octadecenoyl-sn-glycerol 3-phosphate (rxn34860; gapfilling)
Oleoyl-CoA + 1-octadec-11-enoyl-sn-glycerol 3-phosphate => CoA + 1-(11Z)-octadecenoyl,2-(9Z)-octadecenoyl-sn-glycerol 3-phosphate (rxn34861; gapfilling)
CoA + 1-(9Z)-octadecenoyl,2-hexadecanoyl-sn-glycerol 3-phosphate => Palmitoyl-CoA + 1-octadec-9-enoyl-sn-glycerol 3-phosphate (rxn34862; gapfilling)
1-octadec-9-enoyl-sn-glycerol 3-phosphate + (11Z)-octadecenoyl-coa => CoA + 1-(9Z)-octadecenoyl,2-(11Z)-octadecenoyl-sn-glycerol 3-phosphate (rxn34863; gapfilling)
Oleoyl-CoA + 1-octadec-9-enoyl-sn-glycerol 3-phosphate => CoA + 1,2-di-(9Z)-octadecenoyl-sn-glycerol 3-phosphate (rxn34864; gapfilling)
2 NADH + O2 + 2 H+ + 2'-O-all-cis-5,9,12,15-octadecatetraenoyl-sulfoquinovosyldiacylglycerol (2'-18:4(5,9,12,15)/18:1(9Z)/16:0) => 2 H2O + 2 NAD + 2'-O-all-cis-5,9,12,15-octadecatetraenoyl-sulfoquinovosyldiacylglycerol (2'-18:4(5,9,12,15)/18:2(9Z,12Z)/16:0) (rxn34865; gapfilling)
2 NADH + O2 + 2 H+ + 2'-O-all-cis-5,9,12,15-octadecatetraenoyl-sulfoquinovosyldiacylglycerol (2'-18:4(5,9,12,15)/18:2(9Z,12Z)/16:0) => 2 H2O + 2 NAD + 2'-O-all-cis-5,9,12,15-octadecatetraenoyl-sulfoquinovosyldiacylglycerol (2'-18:4(5,9,12,15)/18:3(9Z,12Z,15Z)/16:0) (rxn34866; gapfilling)
2 NADH + O2 + 2 H+ + 2'-O-all-cis-5,9,12-octadecatrienoyl-sulfoquinovosyldiacylglycerol (2'-18:3(5,9,12)/18:1(9Z)/16:0) => 2 H2O + 2 NAD + 2'-O-all-cis-5,9,12-octadecatrienoyl-sulfoquinovosyldiacylglycerol (2'-18:3(5,9,12)/18:2(9Z,12Z)/16:0) (rxn34867; gapfilling)
2 NADH + O2 + 2 H+ + 2'-O-all-cis-5,9,12-octadecatrienoyl-sulfoquinovosyldiacylglycerol (2'-18:3(5,9,12)/18:2(9Z,12Z)/16:0) => 2 H2O + 2 NAD + 2'-O-all-cis-5,9,12-octadecatrienoyl-sulfoquinovosyldiacylglycerol (2'-18:3(5,9,12)/18:3(9Z,12Z,15Z)/16:0) (rxn34868; gapfilling)
H+ + octadecenoate + 1-monoacylglycerol (16:0) => H2O + 1,2-Diacyl-sn-glycerol (1-hexadecanoyl,2-(11Z)-octadecenoyl, 16:0/18:1(11Z)) (rxn34869; gapfilling)
H+ + 1-monoacylglycerol (16:0) + octadecenoate (18:1(9Z)) => H2O + 1,2-Diacyl-sn-glycerol (1-hexadecanoyl,2-(9Z)-octadecenoyl, 16:0/18:1(9Z)) (rxn34870; gapfilling)
H+ + 1-monoacylglycerol (18:0) + octadecenoate (18:1(9Z)) => H2O + 1,2-Diacyl-sn-glycerol (1-octadecanoyl,2-(9Z)-octadecenoyl, 18:0/18:1(9Z)) (rxn34871; gapfilling)
H+ + octadecenoate + 1-monoacylglycerol (18:1(11Z)) => H2O + 1,2-Diacyl-sn-glycerol (1,2-di-(11Z)-octadecenoyl, 18:1(11Z)/18:1(11Z)) (rxn34872; gapfilling)
H+ + 1-monoacylglycerol (18:1(11Z)) + octadecenoate (18:1(9Z)) => H2O + 1,2-Diacyl-sn-glycerol (1-(11Z)-octadecenoyl,2-(9Z)-octadecenoyl, 18:1(11Z)/18:1(9Z)) (rxn34873; gapfilling)
H+ + octadecenoate + 1-monoacylglycerol (18:1(9Z)) => H2O + 1,2-Diacyl-sn-glycerol (1-(9Z)-octadecenoyl,2-(11Z)-octadecenoyl, 18:1(9Z)/18:1(11Z)) (rxn34874; gapfilling)
H+ + 1-monoacylglycerol (18:1(9Z)) + octadecenoate (18:1(9Z)) => H2O + 1,2-Diacyl-sn-glycerol (1,2-di-(9Z)-octadecenoyl, 18:1(9Z)/18:1(9Z)) (rxn34875; gapfilling)
ADP + H+ + 1-hexadecanoyl,2-(11Z)-octadecenoyl-sn-glycerol 3-phosphate => ATP + 1,2-Diacyl-sn-glycerol (1-hexadecanoyl,2-(11Z)-octadecenoyl, 16:0/18:1(11Z)) (rxn34876; gapfilling)
ATP + 1,2-Diacyl-sn-glycerol (1-hexadecanoyl,2-(9Z)-octadecenoyl, 16:0/18:1(9Z)) => ADP + H+ + 1-Hexadecanoyl-2-(9Z-octadecenoyl)-sn-glycero-3-phosphate (rxn34877; gapfilling)
ADP + H+ + 1-octadecanoyl,2-(9Z)-octadecenoyl-sn-glycerol 3-phosphate => ATP + 1,2-Diacyl-sn-glycerol (1-octadecanoyl,2-(9Z)-octadecenoyl, 18:0/18:1(9Z)) (rxn34880; gapfilling)
ADP + H+ + 1-(11Z)-octadecenoyl,2-(11Z)-octadecenoyl-sn-glycerol 3-phosphate => ATP + 1,2-Diacyl-sn-glycerol (1,2-di-(11Z)-octadecenoyl, 18:1(11Z)/18:1(11Z)) (rxn34882; gapfilling)
ADP + H+ + 1-(11Z)-octadecenoyl,2-hexadecanoyl-sn-glycerol 3-phosphate => ATP + 1,2-Diacyl-sn-glycerol (1-(11Z)-octadecenoyl,2-hexadecanoyl, 18:1(11Z)/16:0) (rxn34883; gapfilling)
ADP + H+ + 1-(11Z)-octadecenoyl,2-(9Z)-octadecenoyl-sn-glycerol 3-phosphate => ATP + 1,2-Diacyl-sn-glycerol (1-(11Z)-octadecenoyl,2-(9Z)-octadecenoyl, 18:1(11Z)/18:1(9Z)) (rxn34884; gapfilling)
ADP + H+ + 1-(9Z)-octadecenoyl,2-hexadecanoyl-sn-glycerol 3-phosphate => ATP + 1,2-Diacyl-sn-glycerol (1-(9Z)-octadecenoyl,2-hexadecanoyl, 18:1(9Z)/16:0) (rxn34886; gapfilling)
ADP + H+ + 1-(9Z)-octadecenoyl,2-(9Z)-hexadecenoyl-sn-glycerol 3-phosphate => ATP + 1,2-Diacyl-sn-glycerol (1-(9Z)-octadecenoyl,2-(9Z)-hexadecenoyl, 18:1(9Z)/16:1(9Z)) (rxn34887; gapfilling)
ADP + H+ + 1-(9Z)-octadecenoyl,2-(11Z)-octadecenoyl-sn-glycerol 3-phosphate => ATP + 1,2-Diacyl-sn-glycerol (1-(9Z)-octadecenoyl,2-(11Z)-octadecenoyl, 18:1(9Z)/18:1(11Z)) (rxn34888; gapfilling)
ADP + H+ + 1,2-di-(9Z)-octadecenoyl-sn-glycerol 3-phosphate => ATP + 1,2-Diacyl-sn-glycerol (1,2-di-(9Z)-octadecenoyl, 18:1(9Z)/18:1(9Z)) (rxn34890; gapfilling)
4 NADPH + O2 + Oxidizedferredoxin + Digalactosyldiacylglycerol (1-(9Z)-octadecenoyl,2-(7Z,10Z)-hexadecadienoyl, 18:1(9Z)/16:2(7Z,10Z)) => 2 H2O + 4 NADP + Reducedferredoxin + Digalactosyldiacylglycerol (1-(9Z)-octadecenoyl,2-(4Z,7Z,10Z)-hexadecatrienoyl, 18:1(9Z)/16:3(4Z,7Z,10Z)) (rxn34892; gapfilling)
4 NADPH + O2 + Oxidizedferredoxin + Digalactosyldiacylglycerol (1-(9Z,12Z)-octadecadienoyl,2-(7Z,10Z)-hexadecadienoyl, 18:2(9Z,12Z)/16:2(7Z,10Z)) => 2 H2O + 4 NADP + Reducedferredoxin + Digalactosyldiacylglycerol (1-(9Z,12Z)-octadecadienoyl,2-(4Z,7Z,10Z)-hexadecatrienoyl, 18:2(9Z,12Z)/16:3(4Z,7Z,10Z)) (rxn34893; gapfilling)
4 NADPH + O2 + Oxidizedferredoxin + Digalactosyldiacylglycerol (1-(9Z,12Z,15Z)-octadecatrienoyl,2-(7Z,10Z)-hexadecadienoyl, 18:3(9Z,12Z,15Z)/16:2(7Z,10Z)) => 2 H2O + 4 NADP + Reducedferredoxin + Digalactosyldiacylglycerol (1-(9Z,12Z,15Z)-octadecatrienoyl,2-(4Z,7Z,10Z)-hexadecatrienoyl, 18:3(9Z,12Z,15Z)/16:3(4Z,7Z,10Z)) (rxn34894; gapfilling)
4 NADPH + O2 + Oxidizedferredoxin + Digalactosyldiacylglycerol (1-(9Z,12Z,15Z)-octadecatrienoyl,2-(4Z,7Z,10Z)-hexadecatrienoyl, 18:3(9Z,12Z,15Z)/16:3(4Z,7Z,10Z)) => 2 H2O + 4 NADP + Reducedferredoxin + Digalactosyldiacylglycerol (1-(9Z,12Z,15Z)-octadecatrienoyl,2-(4Z,7Z,10Z,13Z)-hexadecatetraenoyl, 18:3(9Z,12Z,15Z)/16:4(4Z,7Z,10Z,13Z)) (rxn34895; gapfilling)
4 NADPH + O2 + Oxidizedferredoxin + Digalactosyldiacylglycerol (1-(9Z)-octadecenoyl,2-hexadecanoyl, 18:1(9Z)/16:0) => 2 H2O + 4 NADP + Reducedferredoxin + Digalactosyldiacylglycerol (1-(9Z)-octadecenoyl,2-(7Z)-hexadecenoyl, 18:1(9Z)/16:1(7Z)) (rxn34896; gapfilling)
4 NADPH + O2 + Oxidizedferredoxin + Digalactosyldiacylglycerol (1-(9Z,12Z)-octadecadienoyl,2-hexadecanoyl, 18:2(9Z,12Z)/16:0) => 2 H2O + 4 NADP + Reducedferredoxin + Digalactosyldiacylglycerol (1-(9Z,12Z)-octadecadienoyl,2-(7Z)-hexadecenoyl, 18:2(9Z,12Z)/16:1(7Z)) (rxn34897; gapfilling)
H2O + Digalactosyldiacylglycerol (1-(9Z)-octadecenoyl,2-hexadecanoyl, 18:1(9Z)/16:0) => Galactose + Monogalactosyldiacylglycerol (1-(9Z)-octadecenoyl,2-hexadecanoyl, 18:1(9Z)/16:0) (rxn34898; gapfilling)
H2O + Digalactosyldiacylglycerol (1-(9Z)-octadecenoyl,2-(7Z)-hexadecenoyl, 18:1(9Z)/16:1(7Z)) => Galactose + Monogalactosyldiacylglycerol (1-(9Z)-octadecenoyl,2-(7Z)-hexadecenoyl, 18:1(9Z)/16:1(7Z)) (rxn34899; gapfilling)
H2O + Digalactosyldiacylglycerol (1-(9Z)-octadecenoyl,2-(9Z)-hexadecenoyl, 18:1(9Z)/16:1(9Z)) => Galactose + Monogalactosyldiacylglycerol (1-(9Z)-octadecenoyl,2-(9Z)-hexadecenoyl, 18:1(9Z)/16:1(9Z)) (rxn34900; gapfilling)
H2O + Digalactosyldiacylglycerol (1-(9Z)-octadecenoyl,2-(7Z,10Z)-hexadecadienoyl, 18:1(9Z)/16:2(7Z,10Z)) => Galactose + Monogalactosyldiacylglycerol (1-(9Z)-octadecenoyl,2-(7Z,10Z)-hexadecadienoyl, 18:1(9Z)/16:2(7Z,10Z)) (rxn34901; gapfilling)
H2O + Digalactosyldiacylglycerol (1-(9Z)-octadecenoyl,2-(7Z,10Z,13Z)-hexadecatrienoyl, 18:1(9Z)/16:3(7Z,10Z,13Z)) => Galactose + Monogalactosyldiacylglycerol (1-(9Z)-octadecenoyl,2-(7Z,10Z,13Z)-hexadecatrienoyl, 18:1(9Z)/16:3(7Z,10Z,13Z)) (rxn34902; gapfilling)
H2O + Digalactosyldiacylglycerol (1-(9Z,12Z)-octadecadienoyl,2-hexadecanoyl, 18:2(9Z,12Z)/16:0) => Galactose + Monogalactosyldiacylglycerol (1-(9Z,12Z)-octadecadienoyl,2-hexadecanoyl, 18:2(9Z,12Z)/16:0) (rxn34903; gapfilling)
H2O + Digalactosyldiacylglycerol (1-(9Z,12Z)-octadecadienoyl,2-(7Z)-hexadecenoyl, 18:2(9Z,12Z)/16:1(7Z)) => Galactose + Monogalactosyldiacylglycerol (1-(9Z,12Z)-octadecadienoyl,2-(7Z)-hexadecenoyl, 18:2(9Z,12Z)/16:1(7Z)) (rxn34904; gapfilling)
H2O + Digalactosyldiacylglycerol (1-(9Z,12Z)-octadecadienoyl,2-(9Z)-hexadecenoyl, 18:2(9Z,12Z)/16:1(9Z)) => Galactose + Monogalactosyldiacylglycerol (1-(9Z,12Z)-octadecadienoyl,2-(9Z)-hexadecenoyl, 18:2(9Z,12Z)/16:1(9Z)) (rxn34905; gapfilling)
H2O + Digalactosyldiacylglycerol (1-(9Z,12Z)-octadecadienoyl,2-(7Z,10Z)-hexadecadienoyl, 18:2(9Z,12Z)/16:2(7Z,10Z)) => Galactose + Monogalactosyldiacylglycerol (1-(9Z,12Z)-octadecadienoyl,2-(7Z,10Z)-hexadecadienoyl, 18:2(9Z,12Z)/16:2(7Z,10Z)) (rxn34906; gapfilling)
H2O + Digalactosyldiacylglycerol (1-(9Z,12Z)-octadecadienoyl,2-(4Z,7Z,10Z)-hexadecatrienoyl, 18:2(9Z,12Z)/16:3(4Z,7Z,10Z)) => Galactose + Monogalactosyldiacylglycerol (1-(9Z,12Z)-octadecadienoyl,2-(4Z,7Z,10Z)-hexadecatrienoyl, 18:2(9Z,12Z)/16:3(4Z,7Z,10Z)) (rxn34907; gapfilling)
H2O + Digalactosyldiacylglycerol (1-(9Z,12Z)-octadecadienoyl,2-(7Z,10Z,13Z)-hexadecatrienoyl, 18:2(9Z,12Z)/16:3(7Z,10Z,13Z)) => Galactose + Monogalactosyldiacylglycerol (1-(9Z,12Z)-octadecadienoyl,2-(7Z,10Z,13Z)-hexadecatrienoyl, 18:2(9Z,12Z)/16:3(7Z,10Z,13Z)) (rxn34908; gapfilling)
H2O + Digalactosyldiacylglycerol (1-(9Z,12Z,15Z)-octadecatrienoyl,2-hexadecanoyl, 18:3(9Z,12Z,15Z)/16:0) => Galactose + Monogalactosyldiacylglycerol (1-(9Z,12Z,15Z)-octadecatrienoyl,2-hexadecanoyl, 18:3(9Z,12Z,15Z)/16:0) (rxn34909; gapfilling)
H2O + Digalactosyldiacylglycerol (1-(9Z,12Z,15Z)-octadecatrienoyl,2-(7Z,10Z)-hexadecadienoyl, 18:3(9Z,12Z,15Z)/16:2(7Z,10Z)) => Galactose + Monogalactosyldiacylglycerol (1-(9Z,12Z,15Z)-octadecatrienoyl,2-(7Z,10Z)-hexadecadienoyl, 18:3(9Z,12Z,15Z)/16:2(7Z,10Z)) (rxn34910; gapfilling)
H2O + Digalactosyldiacylglycerol (1-(9Z,12Z,15Z)-octadecatrienoyl,2-(4Z,7Z,10Z)-hexadecatrienoyl, 18:3(9Z,12Z,15Z)/16:3(4Z,7Z,10Z)) => Galactose + Monogalactosyldiacylglycerol (1-(9Z,12Z,15Z)-octadecatrienoyl,2-(4Z,7Z,10Z)-hexadecatrienoyl, 18:3(9Z,12Z,15Z)/16:3(4Z,7Z,10Z)) (rxn34911; gapfilling)
H2O + Digalactosyldiacylglycerol (1-(9Z,12Z,15Z)-octadecatrienoyl,2-(7Z,10Z,13Z)-hexadecatrienoyl, 18:3(9Z,12Z,15Z)/16:3(7Z,10Z,13Z)) => Galactose + Monogalactosyldiacylglycerol (1-(9Z,12Z,15Z)-octadecatrienoyl,2-(7Z,10Z,13Z)-hexadecatrienoyl, 18:3(9Z,12Z,15Z)/16:3(7Z,10Z,13Z)) (rxn34912; gapfilling)
H2O + Digalactosyldiacylglycerol (1-(9Z,12Z,15Z)-octadecatrienoyl,2-(4Z,7Z,10Z,13Z)-hexadecatetraenoyl, 18:3(9Z,12Z,15Z)/16:4(4Z,7Z,10Z,13Z)) => Galactose + Monogalactosyldiacylglycerol (1-(9Z,12Z,15Z)-octadecatrienoyl,2-(4Z,7Z,10Z,13Z)-hexadecatetraenoyl, 18:3(9Z,12Z,15Z)/16:4(4Z,7Z,10Z,13Z)) (rxn34913; gapfilling)
UDP + H+ + Digalactosyldiacylglycerol (1-(9Z)-octadecenoyl,2-hexadecanoyl, 18:1(9Z)/16:0) => UDP-galactose + Monogalactosyldiacylglycerol (1-(9Z)-octadecenoyl,2-hexadecanoyl, 18:1(9Z)/16:0) (rxn34914; gapfilling)
UDP + H+ + Digalactosyldiacylglycerol (1-(9Z)-octadecenoyl,2-(9Z)-hexadecenoyl, 18:1(9Z)/16:1(9Z)) => UDP-galactose + Monogalactosyldiacylglycerol (1-(9Z)-octadecenoyl,2-(9Z)-hexadecenoyl, 18:1(9Z)/16:1(9Z)) (rxn34915; gapfilling)
4 NADPH + O2 + Oxidizedferredoxin + Digalactosyldiacylglycerol (1-(9Z)-octadecenoyl,2-(7Z,10Z)-hexadecadienoyl, 18:1(9Z)/16:2(7Z,10Z)) => 2 H2O + 4 NADP + Reducedferredoxin + Digalactosyldiacylglycerol (1-(9Z)-octadecenoyl,2-(7Z,10Z,13Z)-hexadecatrienoyl, 18:1(9Z)/16:3(7Z,10Z,13Z)) (rxn34916; gapfilling)
4 NADPH + O2 + Oxidizedferredoxin + Digalactosyldiacylglycerol (1-(9Z,12Z)-octadecadienoyl,2-(7Z,10Z)-hexadecadienoyl, 18:2(9Z,12Z)/16:2(7Z,10Z)) => 2 H2O + 4 NADP + Reducedferredoxin + Digalactosyldiacylglycerol (1-(9Z,12Z)-octadecadienoyl,2-(7Z,10Z,13Z)-hexadecatrienoyl, 18:2(9Z,12Z)/16:3(7Z,10Z,13Z)) (rxn34917; gapfilling)
4 NADPH + O2 + Oxidizedferredoxin + Digalactosyldiacylglycerol (1-(9Z,12Z)-octadecadienoyl,2-hexadecanoyl, 18:2(9Z,12Z)/16:0) => 2 H2O + 4 NADP + Reducedferredoxin + Digalactosyldiacylglycerol (1-(9Z,12Z,15Z)-octadecatrienoyl,2-hexadecanoyl, 18:3(9Z,12Z,15Z)/16:0) (rxn34918; gapfilling)
4 NADPH + O2 + Oxidizedferredoxin + Digalactosyldiacylglycerol (1-(9Z,12Z)-octadecadienoyl,2-(7Z,10Z)-hexadecadienoyl, 18:2(9Z,12Z)/16:2(7Z,10Z)) => 2 H2O + 4 NADP + Reducedferredoxin + Digalactosyldiacylglycerol (1-(9Z,12Z,15Z)-octadecatrienoyl,2-(7Z,10Z)-hexadecadienoyl, 18:3(9Z,12Z,15Z)/16:2(7Z,10Z)) (rxn34919; gapfilling)
4 NADPH + O2 + Oxidizedferredoxin + Digalactosyldiacylglycerol (1-(9Z,12Z)-octadecadienoyl,2-(4Z,7Z,10Z)-hexadecatrienoyl, 18:2(9Z,12Z)/16:3(4Z,7Z,10Z)) => 2 H2O + 4 NADP + Reducedferredoxin + Digalactosyldiacylglycerol (1-(9Z,12Z,15Z)-octadecatrienoyl,2-(4Z,7Z,10Z)-hexadecatrienoyl, 18:3(9Z,12Z,15Z)/16:3(4Z,7Z,10Z)) (rxn34920; gapfilling)
4 NADPH + O2 + Oxidizedferredoxin + Digalactosyldiacylglycerol (1-(9Z,12Z)-octadecadienoyl,2-(7Z,10Z,13Z)-hexadecatrienoyl, 18:2(9Z,12Z)/16:3(7Z,10Z,13Z)) => 2 H2O + 4 NADP + Reducedferredoxin + Digalactosyldiacylglycerol (1-(9Z,12Z,15Z)-octadecatrienoyl,2-(7Z,10Z,13Z)-hexadecatrienoyl, 18:3(9Z,12Z,15Z)/16:3(7Z,10Z,13Z)) (rxn34921; gapfilling)
4 NADPH + O2 + Oxidizedferredoxin + Digalactosyldiacylglycerol (1-(9Z,12Z,15Z)-octadecatrienoyl,2-(7Z,10Z)-hexadecadienoyl, 18:3(9Z,12Z,15Z)/16:2(7Z,10Z)) => 2 H2O + 4 NADP + Reducedferredoxin + Digalactosyldiacylglycerol (1-(9Z,12Z,15Z)-octadecatrienoyl,2-(7Z,10Z,13Z)-hexadecatrienoyl, 18:3(9Z,12Z,15Z)/16:3(7Z,10Z,13Z)) (rxn34922; gapfilling)
4 NADPH + O2 + Oxidizedferredoxin + Digalactosyldiacylglycerol (1-(9Z,12Z,15Z)-octadecatrienoyl,2-(7Z,10Z,13Z)-hexadecatrienoyl, 18:3(9Z,12Z,15Z)/16:3(7Z,10Z,13Z)) => 2 H2O + 4 NADP + Reducedferredoxin + Digalactosyldiacylglycerol (1-(9Z,12Z,15Z)-octadecatrienoyl,2-(4Z,7Z,10Z,13Z)-hexadecatetraenoyl, 18:3(9Z,12Z,15Z)/16:4(4Z,7Z,10Z,13Z)) (rxn34923; gapfilling)
4 NADPH + O2 + Oxidizedferredoxin + Digalactosyldiacylglycerol (1-(9Z)-octadecenoyl,2-(7Z)-hexadecenoyl, 18:1(9Z)/16:1(7Z)) => 2 H2O + 4 NADP + Reducedferredoxin + Digalactosyldiacylglycerol (1-(9Z)-octadecenoyl,2-(7Z,10Z)-hexadecadienoyl, 18:1(9Z)/16:2(7Z,10Z)) (rxn34924; gapfilling)
4 NADPH + O2 + Oxidizedferredoxin + Digalactosyldiacylglycerol (1-(9Z)-octadecenoyl,2-hexadecanoyl, 18:1(9Z)/16:0) => 2 H2O + 4 NADP + Reducedferredoxin + Digalactosyldiacylglycerol (1-(9Z,12Z)-octadecadienoyl,2-hexadecanoyl, 18:2(9Z,12Z)/16:0) (rxn34925; gapfilling)
4 NADPH + O2 + Oxidizedferredoxin + Digalactosyldiacylglycerol (1-(9Z)-octadecenoyl,2-(7Z)-hexadecenoyl, 18:1(9Z)/16:1(7Z)) => 2 H2O + 4 NADP + Reducedferredoxin + Digalactosyldiacylglycerol (1-(9Z,12Z)-octadecadienoyl,2-(7Z)-hexadecenoyl, 18:2(9Z,12Z)/16:1(7Z)) (rxn34926; gapfilling)
4 NADPH + O2 + Oxidizedferredoxin + Digalactosyldiacylglycerol (1-(9Z)-octadecenoyl,2-(9Z)-hexadecenoyl, 18:1(9Z)/16:1(9Z)) => 2 H2O + 4 NADP + Reducedferredoxin + Digalactosyldiacylglycerol (1-(9Z,12Z)-octadecadienoyl,2-(9Z)-hexadecenoyl, 18:2(9Z,12Z)/16:1(9Z)) (rxn34927; gapfilling)
4 NADPH + O2 + Oxidizedferredoxin + Digalactosyldiacylglycerol (1-(9Z)-octadecenoyl,2-(7Z,10Z)-hexadecadienoyl, 18:1(9Z)/16:2(7Z,10Z)) => 2 H2O + 4 NADP + Reducedferredoxin + Digalactosyldiacylglycerol (1-(9Z,12Z)-octadecadienoyl,2-(7Z,10Z)-hexadecadienoyl, 18:2(9Z,12Z)/16:2(7Z,10Z)) (rxn34928; gapfilling)
4 NADPH + O2 + Oxidizedferredoxin + Digalactosyldiacylglycerol (1-(9Z,12Z)-octadecadienoyl,2-(7Z)-hexadecenoyl, 18:2(9Z,12Z)/16:1(7Z)) => 2 H2O + 4 NADP + Reducedferredoxin + Digalactosyldiacylglycerol (1-(9Z,12Z)-octadecadienoyl,2-(7Z,10Z)-hexadecadienoyl, 18:2(9Z,12Z)/16:2(7Z,10Z)) (rxn34929; gapfilling)
4 NADPH + O2 + Oxidizedferredoxin + Digalactosyldiacylglycerol (1-(9Z)-octadecenoyl,2-(4Z,7Z,10Z)-hexadecatrienoyl, 18:1(9Z)/16:3(4Z,7Z,10Z)) => 2 H2O + 4 NADP + Reducedferredoxin + Digalactosyldiacylglycerol (1-(9Z,12Z)-octadecadienoyl,2-(4Z,7Z,10Z)-hexadecatrienoyl, 18:2(9Z,12Z)/16:3(4Z,7Z,10Z)) (rxn34930; gapfilling)
4 NADPH + O2 + Oxidizedferredoxin + Digalactosyldiacylglycerol (1-(9Z)-octadecenoyl,2-(7Z,10Z,13Z)-hexadecatrienoyl, 18:1(9Z)/16:3(7Z,10Z,13Z)) => 2 H2O + 4 NADP + Reducedferredoxin + Digalactosyldiacylglycerol (1-(9Z,12Z)-octadecadienoyl,2-(7Z,10Z,13Z)-hexadecatrienoyl, 18:2(9Z,12Z)/16:3(7Z,10Z,13Z)) (rxn34931; gapfilling)